HIRIP3 (HIRA interacting protein 3)
Signalling relations curated in SPIKE. Organism: Homo sapiens.

Interacts with: ABCF3 (IP) [PMID 16169070]